# dme-miR-310-3p

Organism: Drosophila melanogaster
Source: miRTarBase
Content: experimentally tested microRNA to target interactions; genes are those of the organism named

Repressed targets with strong evidence (3):
- arm (armadillo): Luciferase reporter assay, Western blot (site auguuugcaauagaa); PMID 23821034
- imd (immune deficiency): Luciferase reporter assay, qRT-PCR (site GAACACGGGAUAUAUGUGCAAUA); PMID 38790230
- pan (pangolin): Luciferase reporter assay, Western blot (site auaagugcaauaauuauua); PMID 23821034
